# NCK1 (NCK adaptor protein 1)

Organism: Homo sapiens
Source: CollecTRI2
Regulator class: candidate transcription cofactor
Content: signed links from curated resources and from text mining of abstracts (ExTRI2); counts in brackets are statements of an increase or a decrease

Activated targets (26):
- CDC42 (cell division cycle 42): ExTRI2 (2 up, 1 down); PMID 28954862, 26157164, 23444376
- NCK2 (NCK adaptor protein 2): ExTRI2; PMID 30381256
- PAK1 (p21 (RAC1) activated kinase 1): ExTRI2; PMID 15864311
- IL21 (interleukin 21): ExTRI2; PMID 25995205
- FOS (Fos proto-oncogene, AP-1 transcription factor subunit): ExTRI2; PMID 7862111
- CD69 (CD69 molecule): ExTRI2 (3 up, 0 down); PMID 22132889, 24670066
- RPS6KB1 (ribosomal protein S6 kinase B1): ExTRI2; PMID 32166565
- RHOA (ras homolog family member A): ExTRI2 (2 up, 0 down); PMID 24287595, 23444376, 28954862
- ERN1 (endoplasmic reticulum to nucleus signaling 1): ExTRI2 (2 up, 0 down); PMID 28455143
- TRIM24 (tripartite motif containing 24): ExTRI2; PMID 37730665
- PTPN1 (protein tyrosine phosphatase non-receptor type 1): ExTRI2 (6 up, 1 down); PMID 28455143, 25398386
- RASA2 (RAS p21 protein activator 2): ExTRI2; PMID 21664272
- CD274 (CD274 molecule): ExTRI2; PMID 37366642
- IL2 (interleukin 2): ExTRI2; PMID 24670066
- RAC1 (Rac family small GTPase 1): ExTRI2 (6 up, 0 down); PMID 24928514, 30381256, 12149262, 31882523
- MAPK8 (mitogen-activated protein kinase 8): ExTRI2 (4 up, 0 down); PMID 15132304, 12753919, 12097380
- WAS (WASP actin nucleation promoting factor): ExTRI2; PMID 17302440
- WASL (WASP like actin nucleation promoting factor): ExTRI2 (4 up, 0 down); PMID 17302440, 20332103, 15813734, 25482634, 11340081
- WASF1 (WASP family member 1): ExTRI2; PMID 12181570
- ZAP70 (zeta chain of T cell receptor associated protein kinase 70): ExTRI2; PMID 23267019
- MIR134 (microRNA 134): ExTRI2; PMID 31410182
- MAPK1 (mitogen-activated protein kinase 1): ExTRI2 (2 up, 0 down); PMID 21078909, 8524249
- ABL1 (ABL proto-oncogene 1, non-receptor tyrosine kinase): ExTRI2 (2 up, 0 down); PMID 10488144
- IL4 (interleukin 4): ExTRI2; PMID 25995205
- PTK2B (protein tyrosine kinase 2 beta): ExTRI2; PMID 32166565
- IRAK1 (interleukin 1 receptor associated kinase 1): ExTRI2 (2 up, 0 down); PMID 32657777, 32427580

Repressed targets (20):
- VCAM1 (vascular cell adhesion molecule 1): ExTRI2; PMID 25714462
- PPP1R15A (protein phosphatase 1 regulatory subunit 15A): ExTRI2, GOA (0 up, 2 down); PMID 16835242
- NFE2L2 (NFE2 like bZIP transcription factor 2): ExTRI2; PMID 26434994
- EIF2AK2 (eukaryotic translation initiation factor 2 alpha kinase 2): ExTRI2 (0 up, 2 down); PMID 18835251
- DDIT3 (DNA damage inducible transcript 3): ExTRI2, GOA (0 up, 4 down); PMID 16835242, 23448571
- HSPA5 (heat shock protein family A (Hsp70) member 5): ExTRI2; PMID 14676213
- HSP90B1 (heat shock protein 90 beta family member 1): GOA; PMID 16835242
- SESN2 (sestrin 2): ExTRI2; PMID 26434994
- MAPK3 (mitogen-activated protein kinase 3): ExTRI2 (1 up, 1 down); PMID 9811447
- AKT1 (AKT serine/threonine kinase 1): ExTRI2 (3 up, 5 down); PMID 32166565, 25398386, 26434994, 23444376, 28455143, 19242519
- NQO1 (NAD(P)H quinone dehydrogenase 1): ExTRI2; PMID 26434994
- INS (insulin): ExTRI2 (1 up, 1 down); PMID 29941454
- RASA1 (RAS p21 protein activator 1): ExTRI2; PMID 21664272
- PDGFA (platelet derived growth factor subunit A): ExTRI2 (0 up, 2 down); PMID 30240612, 32059739
- EIF2AK3 (eukaryotic translation initiation factor 2 alpha kinase 3): ExTRI2 (2 up, 5 down); PMID 24371088, 29941454, 36505250, 14676213, 26434994
- CCND1 (cyclin D1): ExTRI2 (1 up, 1 down); PMID 21719533
- PDGFRA (platelet derived growth factor receptor alpha): ExTRI2 (0 up, 2 down); PMID 30240612, 32059739
- HMOX1 (heme oxygenase 1): ExTRI2; PMID 26434994
- ICAM1 (intercellular adhesion molecule 1): ExTRI2; PMID 25714462
- SERPINE1 (serpin family E member 1): ExTRI2; PMID 34846647

Targets with no sign in the literature, given a positive sign by the database's default rules (12):
- ACTN4 (actinin alpha 4): ExTRI2; PMID 35906089
- CBL (Cbl proto-oncogene): ExTRI2; PMID 11494134
- CD3E (CD3 epsilon subunit of T-cell receptor complex): ExTRI2; PMID 25468995
- DOK1 (docking protein 1): ExTRI2; PMID 12087092
- EGFR (epidermal growth factor receptor): ExTRI2; PMID 9362449
- EIF2A (eukaryotic translation initiation factor 2A): ExTRI2; PMID 14676213
- FLT1 (fms related receptor tyrosine kinase 1): ExTRI2; PMID 9600074
- GIT1 (GIT ArfGAP 1): ExTRI2; PMID 16636066
- INSR (insulin receptor): ExTRI2; PMID 21707536
- NPHS1 (NPHS1 adhesion molecule, nephrin): ExTRI2; PMID 23188823, 24515388, 16525419
- PECAM1 (platelet and endothelial cell adhesion molecule 1): ExTRI2; PMID 25714462
- SH2D2A (SH2 domain containing 2A): ExTRI2; PMID 26163016
